A compound

## Properties
  Formula: C5H6N2O2
  Exact mass: 126.0429
  Mol weight: 126.11

## Reactions
  5-Methylcytosine + H2O <=> this compound + Ammonia (R01411, EC 3.5.4.1)
  this compound + 2-Oxoglutarate + Oxygen <=> 5-Hydroxymethyluracil + Succinate + CO2 (R01412, EC 1.14.11.6)
  this compound + Acceptor + H2O <=> 5-Methylbarbiturate + Reduced acceptor (R01413, EC 1.17.99.4)
  5,6-Dihydrothymine + NAD+ <=> this compound + NADH + H+ (R01414, EC 1.3.1.1)
  (R)-5,6-Dihydrothymine + NADP+ <=> this compound + NADPH + H+ (R01415, EC 1.3.1.2)
  Thymidine + Orthophosphate <=> this compound + 2-Deoxy-D-ribose 1-phosphate (R01570, EC 2.4.2.2, 2.4.2.4)
  Thymidine + Base <=> Deoxynucleoside + this compound (R02806, EC 2.4.2.6)
  this compound + Reduced FMN + Oxygen <=> (Z)-2-Methylureidoacrylate peracid + FMN (R09937, EC 1.14.99.46)
  (R)-5,6-Dihydrothymine + NAD+ <=> this compound + NADH + H+ (R11026, EC 1.3.1.1)
  this compound + Reduced FMN + Oxygen + NADH <=> Methylureidoacrylate + H2O + FMN + NAD+ + H+ (R12546, EC 1.14.99.46)
  this compound + FMN-N5-peroxide <=> Methylureidoacrylate + FMN-N5-oxide (R12547, EC 1.14.99.46)
  dTMP + H2O <=> this compound + 2-Deoxy-D-ribose 1-phosphate (R12956, EC 3.2.2.10)

## Pathways
  Pyrimidine metabolism (map00240)
  Metabolic pathways (map01100)
  Nucleotide metabolism (map01232)

## Modules
  Pyrimidine degradation, uracil => beta-alanine, thymine => 3-aminoisobutanoate (M00046)

## Classification
  Compounds with biological roles > Nucleic acids > Bases > Pyrimidines

This compound is Thymine.
KEGG compound C00178
Also called: 5-Methyluracil

## Cross-references
  CAS: 65-71-4
  PubChem: 3478
  ChEBI: 17821
  KNApSAcK: C00001511
  PDB-CCD: TDR[PDBj]
  J-GLOBAL: J2.357D
